OLIGOPEPTIDES (cpd27704) in ModelSEED biochemistry

MetaCyc OLIGOPEPTIDES

Formed in:
- H2O [inside] + ATP [inside] + OLIGOPEPTIDES [outside] => ADP [inside] + Phosphate [inside] + H+ [inside] + OLIGOPEPTIDES [inside] (rxn18586, EC 3.6.3.23)
- OLIGOPEPTIDES [outside] <=> OLIGOPEPTIDES [inside] (rxn29264)
- H+ [outside] + OLIGOPEPTIDES [outside] <=> H+ [inside] + OLIGOPEPTIDES [inside] (rxn29673)
- H2O + [NiFe]-hydrogenase large subunit with unformed NiFe(CO)(CN)2 cofactor <=> OLIGOPEPTIDES + holo-[NiFe]-hydrogenase large subunit (rxn58441)
Consumed in:
- H2O + OLIGOPEPTIDES <=> DIPEPTIDES + Peptides (rxn18054, EC 3.4.15.5)
- H2O + OLIGOPEPTIDES <=> Amino-Acids-20 + Peptides (rxn18059, EC 3.4.16.2)
- OLIGOPEPTIDES <=> 2 Peptides (rxn18109, EC 3.4.24.70)
- H2O + OLIGOPEPTIDES <=> 2 Peptides-holder (rxn42199, EC 3.4.21.83, 3.4.24.16)